Pathway figure: Proposed molecular mechanisms of GPX8 in gastric cancer cells
Paper: GPX8 is transcriptionally regulated by FOXC1 and promotes the growth of gastric cancer cells through activating the Wnt signaling pathway. Hong Chen, et al. Cancer Cell Int. 2020;20:596. PMC7735419, Fig. 8
Text mining of the figure suggests these Homo sapiens genes: FOXC1, GPX8, GSK3B, APC, CTNNB1

Caption: Proposed molecular mechanisms of GPX8 in gastric cancer cells. GPX8 is regulated by its transcription factor FOXC1 and activates the Wnt signaling pathway to promote the proliferation, migration and invasion of gastric cancer cells
